Caption: Function of S100A6 in colorectal cancer. (A) β-catenin and TCF-Lef1 co-transfection activated the promoter of S100A6, promoting the increase in S100A6 expression. S100A6 interacted with lamin A/C to promote the progression of colorectal cancer. (B) S100A6 can also promote the proliferation and migration of colorectal cancer cells by activating p38MAPK and ERK-signaling pathway.
Paper: The Role of S100A6 in Human Diseases: Molecular Mechanisms and Therapeutic Potential. Fengguang Yang, et al. Biomolecules. 2023 Jul;13(7):1139. PMC10377078, F2
Pathway figure: S100A6 in Human Diseases: Molecular Mechanisms and Therapeutic Potential
